MNXR170480: reaction in the MetaNetX namespace

Reaction: (9Z)-octadecenoyl-CoA + 1-O-(9Z-octadecyl)-3-(9Z-octadecenoyl)-glycerol = CoA + 1-O-(9Z-octadecenyl)-2,3-di-(9Z-octadecenoyl)glycerol
Mass and charge balanced.

The same reaction in each source database:
- Rhea 55344: 1-O-(9Z-octadecyl)-3-(9Z-octadecenoyl)-glycerol + (9Z)-octadecenoyl-CoA = 1-O-(9Z-octadecenyl)-2,3-di-(9Z-octadecenoyl)glycerol + CoA
